A human network variation map (an asterisk marks a variant)

Members:
Wnt signaling pathway (N00056): WNT -> (FZD+LRP5/6) -> (DVL+FRAT) -| (GSK3B+AXIN+APC) -| CTNNB1 -> TCF/LEF => (MYC,CCND1)
KSHV LANA to Wnt signaling pathway (N00175): LANA -| GSK3B -| CTNNB1 -> TCF/LEF => CCND1
Salmonella AvrA to beta-catenin signaling pathway (N01124): AvrA -> CTNNB1 -> TCF/LEF => MYC

The map described above: WNT signaling (viruses and bacteria)
KEGG network variation map nt06115, Homo sapiens
Category: Viral and bacterial infections
